# K05F1.5
Organism: Caenorhabditis elegans

Receptors in cell-cell communication lists:
dma-1: listed by Armingol 2022; Cell migration; ecm-component; LECT2 to Neuronal tran-mb R; literature supported